Candidate Homo sapiens genes, from OCR of the figure and alias matching: SP2, SP1, THRB, SP3, PDXK

Caption: The pathway for synthesis of PLP in E. coli. PLP can also be synthesized from pyridoxine by a salvage pathway. Enzymes involved in the canonical synthesis pathway and the salvage pathway are highlighted in red. The reaction catalyzed by PdxB is boxed. The points at which 3 SPs facilitated by overexpression of individual enzymes feed into the pathway are indicated by colored arrows. The sequence of reactions in SP1 is shown in . The sequences of reactions in SP2 and SP3 are not known. Overexpression of PdxA may facilitate an SP or just pull material through SP1 and/or SP2.
Paper: Hidden resources in the Escherichia coli genome restore PLP synthesis and robust growth after deletion of the essential gene pdxB. Juhan Kim, et al. Proc Natl Acad Sci U S A. 2019 Nov 26;116(48):24164-24173. PMC6883840, F1
Pathway figure: The pathway for synthesis of PLP in E
